3-deoxy-D-arabino-heptulopyranuronate 7-phosphate (cpd47868) in ModelSEED biochemistry

formula C7H10O10P, charge -3, mass 285.124; SMILES O=C([O-])[C@@]1(O)C[C@@H](O)[C@H](O)[C@@H](COP(=O)([O-])[O-])O1; InChIKey QOYBDYMPWLOFKG-YCHQMNKZSA-K

Synonyms: (2R,4R,5S,6R)-2,4,5-trihydroxy-6-[(phosphonatooxy)methyl]oxane-2-carboxylate; cyclic 3-deoxy-D-arabino-heptulosonate 7-phosphate

MetaCyc CPD-22307

Formed in:
- DAHP <=> 3-deoxy-D-arabino-heptulopyranuronate 7-phosphate (rxn60728)
Consumed in:
- 3-deoxy-D-arabino-heptulopyranuronate 7-phosphate => Phosphate + 5-Dehydroquinate (rxn58690)